Organism: Pseudomonas aeruginosa PAO1
Location: Cytoplasmic

Protein: HsiJ3 hypothetical protein (hsiJ3, PA2363)